Propionate (cpd00141) in ModelSEED biochemistry

formula C3H5O2, charge -1, mass 73.0; SMILES CCC(=O)[O-]; InChIKey XBDQKXXYIPTUBI-UHFFFAOYSA-M

Synonyms: CH3-CH2-COO(-); EtCO2 anion; Propanoate; Propanoic acid; Propionate (n-C3:0); Propionic acid; carboxylatoethane; ethanecarboxylate

KEGG C00163; MetaCyc PROPIONATE; ChEBI 17272; BiGG ppa

Formed in:
- PPi + Propionyladenylate => ATP + H+ + Propionate (rxn00986, EC 6.2.1.1, 6.2.1.17)
- 2,3-Dimethylmalate <=> Pyruvate + Propionate (rxn00987, EC 4.1.3.32)
- H2O + 2-Hydroxy-6-oxo-octa-2,4-dienoate => H+ + Propionate + Oxopent-4-enoate (rxn03667, EC 3.7.1.-)
- H+ [outside] + Propionate [outside] <=> H+ [inside] + Propionate [inside] (rxn05634, EC 2.A.20.-.-)
- (2R,3S)-2,3-Dimethylmalate <=> Pyruvate + Propionate (rxn05988)
- H2O + NADP + Propanal => NADPH + 2 H+ + Propionate (rxn08110)
- Propionate [outside] + Na+ [outside] <=> Propionate [inside] + Na+ [inside] (rxn09171)
- Propionate [inside] <=> Propionate [outside] (rxn09172)
- Succinate + Propionyl-CoA <=> Succinyl-CoA + Propionate (rxn09174, EC 2.8.3.-)
- H2O + NAD + Propanal => NADH + 2 H+ + Propionate (rxn09967)
- H2O + propane amide <=> NH3 + Propionate (rxn12230)
- Propionyl-CoA + D-Lactate <=> Propionate + D-lactoyl-CoA (rxn20020, EC 2.8.3.-)
- H2O + Propionyl-CoA => CoA + H+ + Propionate (rxn24522, EC 3.1.2.18)
- H2O + Propanal + NAD-P-OR-NOP <=> 2 H+ + Propionate + NADH-P-OR-NOP (rxn25257)
- H2O + propanamide => NH3 + Propionate (rxn46126)
- 2 H2O + 2 S-Adenosyl-L-methionine + 12,18-didecarboxysiroheme <=> 2 L-Methionine + 2 H+ + 2 Propionate + 2 5'-Deoxyadenosine + pre-heme d1 (rxn46806)
- H2O + 1-hexadecanoyl-2-propionyl-sn-glycero-3-phosphocholine => H+ + Propionate + 1-Palmitoylglycerophosphocholine (rxn51340)
- H2O + 1-O-hexadecyl-2-propanoyl-sn-glycero-3-phosphocholine => H+ + Propionate + 1-O-hexadecyl-sn-glycero-3-phosphocholine (rxn51423)
- H2O + 1,2,3-propanetriol tripropanoate <=> H+ + Propionate + dipropanoylglycerol (rxn52540)
- H2O + a propanoate ester <=> Alcohol + H+ + Propionate (rxn52633)
- H2O + O2 + Propanal => H2O2 + H+ + Propionate (rxn54589)
- H2O + Propanal + 2 Oxidized-ferredoxins <=> 3 H+ + Propionate + 2 Reduced-ferredoxins (rxn57634)
- H2O + N-propanoyl-gamma-L-glutamyl-L-orornithine-delta-lactam <=> Propionate + gamma-L-glutamyl-L-orornithine-delta-lactam (rxn59090)
- 4 H2O + H+ + Dipicolinate => 2 CO2 + NH3 + Acetate + Propionate (rxn59443)
Consumed in:
- ATP + CoA + Propionate <=> ADP + Phosphate + Propionyl-CoA (rxn00669, EC 6.2.1.13)
- ATP + CoA + Propionate <=> PPi + AMP + Propionyl-CoA (rxn00674, EC 6.2.1.1, 6.2.1.17)
- Acetyl-CoA + Propionate <=> Acetate + Propionyl-CoA (rxn00677, EC 2.8.3.1)
- ATP + Propionate <=> ADP + Propionyl phosphate (rxn00985, EC 2.7.2.1, 2.7.2.15)
- Propionate + Lactoyl-CoA <=> Propionyl-CoA + L-Lactate (rxn01056, EC 2.8.3.-, 2.8.3.1)
- ATP + Propionate <=> PPi + Propinol adenylate (rxn31224, EC 6.2.1.17)
- ATP + NADPH + H+ + Propionate <=> NADP + PPi + AMP + Propanal (rxn56625)